Type: peptide

Targets:
1. V1A receptor [AVPR1A] (agonist, full agonist; pKi 9.2; human; PMID 12446593)
2. V1B receptor [AVPR1B] (agonist, full agonist; pKi 9.3; human; PMID 12446593)
3. V2 receptor [AVPR2] (agonist, full agonist; pKi 6.6; human; PMID 12446593)

Ligand: d[D-Phe2]AVP